Curated chemical-gene interactions, Comparative Toxicogenomics Database
Organism: Micropogonias undulatus

Interactions in context:
- the compound inhibits the reaction [Testosterone binds to SLC39A9 protein] (PMID 31152826)

Effects on cell and tissue processes:
- the compound inhibits the reaction [Testosterone results in increased apoptotic nuclear changes], in Ovarian Follicle, Cells, Cultured (PMID 31152826)
- the compound inhibits the reaction [Testosterone results in increased zinc ion import across plasma membrane], in Ovarian Follicle, Cells, Cultured (PMID 31152826)

Compound: vinclozolin (MeSH C025643)
